MNXR199068: 1,2-diacylglycerol 3-alpha-glucosyltransferase

Reaction: UDP + alpha-Glc-DAG = 1,2-Diacyl-sn-glycerol + UDP-D-glucose
Not balanced or not checked.
Compounds:
- UDP (MNXM1102130; keggG:G10619)
- alpha-Glc-DAG (MNXM1566038; keggG:G13187)
- 1,2-Diacyl-sn-glycerol (MNXM738570; keggC:C00641), C5H6O5*2, charge 0, SMILES [*]C(=O)OCC(CO)OC([*])=O
- UDP-D-glucose (MNXM739642; keggG:G10608)
EC numbers: 2.4.1.337 (1,2-diacylglycerol 3-alpha-glucosyltransferase)

The same reaction in each source database:
- KEGG R12902: UDP-D-glucose + 1,2-Diacyl-sn-glycerol <=> UDP + alpha-Glc-DAG
